# preQ1-II regulon

Organism: Pediococcus pentosaceus ATCC 25745
Source: RegPrecise 3
Regulator type: RNA regulatory element
Size: 1 genes in 1 operons
Method: comparative genomics reconstruction; positions are relative to the first gene's start codon

Regulated operons:
Operon queT
  Element: ATGATAGAATTCTGT... at -112 (score 15)
  queT (PEPE_1764): Substrate-specific component QueT (COG4708) of predicted queuosine-regulated ECF transporter

Biological process: Queuosine biosynthesis
Effector: Pre-queuosine
Regulator family: RF01054
Regulog: preQ1-II - Lactobacillaceae
